SynGO synapse annotation of DYNLL2
GO-CAM causal activity model. Organism: Homo sapiens.
Rationale: Fig.3: "These experiments highlighted a neuronal activity-induced potentiation of GKAP-DLC2 interaction in postsynaptic elements." shown with BRET microscopy.. Experimental description: - Cultured neurons are mouse species ("Hippocampal neuronal primary cultures were prepared from embryonic day 17.5 mice and ....") - Species of overexpressed protein is not mentioned in the paper ("The DLC2-pCMV-SPORT6 plasmid was purchased from Source BioScience Geneservice Nottingham, UK)."). Author contacted ([e-mail address])) for species information on construct (dd 3/11/2017 Pim). Answer: "the DLC2 we used in this paper is the HUMAN DLC2. Do not hesitate if I can help you more. Best, Julie"
Gene products: DYNLL2

Annotated activities:
1. activity of DYNLL2 [PMID 22328512]
   occurs in: postsynapse (part of glutamatergic synapse (part of hippocampal formation)) [PMID 22328512]